Pathway figure: Schematic overview of RAS and PI3K pathway and their interconnection
Paper: Perspectives of RAS and RHEB GTPase Signaling Pathways in Regenerating Brain Neurons. Hendrik Schöneborn, et al. Int J Mol Sci. 2018 Dec;19(12):4052. PMC6321366, F3
Text mining of the figure suggests these Homo sapiens genes: PTEN, TSC2, TSC1, RHEB, MST1

Caption: Schematic overview of RAS and PI3K pathway and their interconnection. Binding of growth factors to receptor tyrosine kinases results in activation of RAS and PI3K signaling pathway. Complex-formation of NORE1, RASSF1A, and MST1, together with activated RAS leads to JNK-mediated senescence, cell-cycle arrest or apoptosis [,]. RAS-mediated activation of RAF/MEK/ERK signaling plays a role in survival, proliferation, neurite growth, and neuronal regeneration, but the effect differs between various types of neurons []. PI3K-mediated phosphorylation of AKT promotes TSC dissociation from lysosomes and RHEB activation. The activation of RHEB by GEF is still under discussion (dashed arrow). Downstream of RHEB, mTORC1 and S6K suppress autophagy and promote survival, neurite growth, and neuronal differentiation []. Furthermore, PI3K-mediated mTORC2 activation plays a role in PKC-dependent synaptic plasticity, actin cytoskeleton dynamics, and neuron morphology [,]. Strong activation of AKT directly inhibits RAF (illustrated by T-bar) and thereby leading to downregulation of ERK1/2 signaling [].
